Pathway figure: Yeast Protein Kinase A Isoforms: A Means of Encoding Specificity in the Response to Diverse Stress Conditions?
Paper: Yeast Protein Kinase A Isoforms: A Means of Encoding Specificity in the Response to Diverse Stress Conditions?. Declan R. Creamer, et al. Biomolecules. 2022 Jul;12(7):958. PMC9313097, F1

Caption: Overview of the cAMP/PKA pathway in S. cerevisiae. Pathway activation occurs in response to glucose via the GPCR (Gpr1) and Ras-based systems. These systems collectively stimulate the adenylate cyclase Cyr1 which increases production of cAMP from ATP. PKA is the only known cAMP receptor in yeast, and upon binding the PKA regulatory subunit, cAMP promotes allosteric changes, which liberate the catalytic subunits from the PKA tetramer. This dissociation activates the C subunit kinase activity and enables phosphorylation of PKA targets.
